A drug

[Properties]
- Formula: C14H18Cl2N2O6S. HCl
- Exact mass: 448.0029
- Mol weight: 449.73

[Efficacy]
- Antibacterial, Protein biosynthesis inhibitor

[Targets]
- 50S ribosomal subunit

[Pathways of the targets]
- Ribosome (ko03010)

[Class]
- Antibacterial
- DG01576  Amphenicol type antibacterial

The drug described above: Thiamphenicol aminoacetate hydrochloride (JAN)
KEGG drug D08583
Also called: Thiamphenicol glycinate hydrochloride; Urfamycin (TN)

[Classification]
- Anatomical Therapeutic Chemical (ATC) classification > J ANTIINFECTIVES FOR SYSTEMIC USE > J01 ANTIBACTERIALS FOR SYSTEMIC USE > J01B AMPHENICOLS > J01BA Amphenicols > J01BA02 Thiamphenicol
- Drug groups > Antibacterial > DG01576  Amphenicol type antibacterial > DG00516  Thiamphenicol
- Antimicrobials > Antibacterials > Protein biosynthesis inhibitor > Amphenicol

[Comment]
- Amphenicol derivative
- ATC code: J01BA02
- Chemical structure group: DG00516

[Cross-references]
- CAS: 2611-61-2
- PubChem: 96025267
- LigandBox: D08583
- J-GLOBAL: J364.961J
